Reaction catalysed:
- a phtalamide + H2O = phthalate + a primary amine
Rhea reactions: a phtalamide + H2O = phthalate + a primary amine (RHEA:18297)

Swiss-Prot proteins (1 in 1 organisms):
- Xanthobacter agilis: P0C2Y0

This is EC 3.5.1.79, phthalyl amidase.
Other names: o-phthalyl amidase
Class: Hydrolases (EC 3.-.-.-) > Acting on carbon-nitrogen bonds, other than peptide bonds (EC 3.5.-.-) > In linear amides (EC 3.5.1.-)
Comments:
- Phthalyl is used to mean 2-carboxybenzoyl.
- The enzyme from Xanthobacter agilis hydrolyzes phthalylated amino acids, peptides, beta-lactams, aromatic and aliphatic amines.
- The substituent on nitrogen may be an alkyl group, but may also be complex, giving an amino acid or peptide derivative.
- Substitutions on the phthalyl ring include 6-F, 6-NH2, 3-OH, and a nitrogen in the aromatic ring ortho to the carboxy group attached to the amine.
